Regulated entity: Cilium_movement
Type: phenotype
Organism: Homo sapiens
Identifier: SIGNOR-PH171

Curated causal relations that act on it:
Axonemal_Dynein (protein family: DNAL4, DNAH14, DNAL1, AXDND1, DNAI4, DNAI7, DNAH12, DNAH10, DNAI3, DNAH3, DNAH5, DNAH7, DNAH11, DNAH8, DNAH6, DNAI2, DNAH9, DNAH2, DNAH1, DNAH17, DNAI1) up-regulates Cilium_movement (phenotype) (indirect).
  Evidence (PMID 16440056): Axonemal dyneins are responsible for the movement of cilia and flagella.

DNAH17 (Dynein axonemal heavy chain 17) up-regulates Cilium_movement (phenotype) (indirect).
  Evidence (PMID 31178125; Homo sapiens, spermatozoon): Our study provides a comprehensive analysis of ODA heavy chain distribution in human spermatozoa and demonstrates the importance of DNAH17 (β-HC) in sperm flagellum structure and motility. We demonstrate that DNAH17 (β-HC) mutations are associated with a loss of ODAs and male infertility but not with PCD.

ODAD4 (Outer dynein arm-docking complex subunit 4) up-regulates Cilium_movement (phenotype) (indirect).
  Evidence (PMID 27486780; Mus musculus): Our results in mice suggest that TTC25 plays an essential role in the correct function of motile cilia at the ventral node and is therefore important for the development of left-right body asymmetry.